3-hydroxy-7,12-diketocholanoic acid
Mus musculus, Comparative Toxicogenomics Database, MeSH C031929

Effects on cell and tissue processes:
- [Methamphetamine results in decreased regulation of bile acid metabolic process] which results in decreased abundance of 3-hydroxy-7,12-diketocholanoic acid, in Cecum (PMID 35688268)
- [obeticholic acid results in decreased regulation of bile acid metabolic process] which results in decreased abundance of 3-hydroxy-7,12-diketocholanoic acid, in Cecum (PMID 35688268)
